Organism: Homo sapiens

Regulation collected from pathway and interaction resources:
- BIRC6+RPS27A complex activates [this gene product] [SIGNOR; PMID 34199813]
- BIRC6+UBA52 complex activates [this gene product] [SIGNOR; PMID 34199813]
- BIRC6+UBB complex activates [this gene product] [SIGNOR; PMID 34199813]
- BIRC6+UBC complex activates [this gene product] [SIGNOR; PMID 34199813]
- RPS27A+UBE2A complex activates [this gene product] [SIGNOR; PMID 34199813]
- RPS27A+UBE2B complex activates [this gene product] [SIGNOR; PMID 34199813]
- RPS27A+UBE2C complex activates [this gene product] [SIGNOR; PMID 34199813]
- RPS27A+UBE2D1 complex activates [this gene product] [SIGNOR; PMID 34199813]
- RPS27A+UBE2D2 complex activates [this gene product] [SIGNOR; PMID 34199813]
- RPS27A+UBE2D3 complex activates [this gene product] [SIGNOR; PMID 34199813]
- RPS27A+UBE2D4 complex activates [this gene product] [SIGNOR; PMID 34199813]
- RPS27A+UBE2E1 complex activates [this gene product] [SIGNOR; PMID 34199813]
- RPS27A+UBE2E2 complex activates [this gene product] [SIGNOR; PMID 34199813]
- RPS27A+UBE2E3 complex activates [this gene product] [SIGNOR; PMID 34199813]
- RPS27A+UBE2G1 complex activates [this gene product] [SIGNOR; PMID 34199813]
- RPS27A+UBE2G2 complex activates [this gene product] [SIGNOR; PMID 34199813]
- RPS27A+UBE2H complex activates [this gene product] [SIGNOR; PMID 34199813]
- RPS27A+UBE2I complex activates [this gene product] [SIGNOR; PMID 34199813]
- RPS27A+UBE2J1 complex activates [this gene product] [SIGNOR; PMID 34199813]
- RPS27A+UBE2J2 complex activates [this gene product] [SIGNOR; PMID 34199813]
- RPS27A+UBE2K complex activates [this gene product] [SIGNOR; PMID 34199813]
- RPS27A+UBE2L3 complex activates [this gene product] [SIGNOR; PMID 34199813]
- RPS27A+UBE2L5 complex activates [this gene product] [SIGNOR; PMID 34199813]
- RPS27A+UBE2L6 complex activates [this gene product] [SIGNOR; PMID 34199813]
- RPS27A+UBE2M complex activates [this gene product] [SIGNOR; PMID 34199813]
- RPS27A+UBE2N complex activates [this gene product] [SIGNOR; PMID 34199813]
- RPS27A+UBE2NL complex activates [this gene product] [SIGNOR; PMID 34199813]
- RPS27A+UBE2Q1 complex activates [this gene product] [SIGNOR; PMID 34199813]
- RPS27A+UBE2Q2 complex activates [this gene product] [SIGNOR; PMID 34199813]
- RPS27A+UBE2R2 complex activates [this gene product] [SIGNOR; PMID 34199813]
- RPS27A+UBE2S complex activates [this gene product] [SIGNOR; PMID 34199813]
- RPS27A+UBE2T complex activates [this gene product] [SIGNOR; PMID 34199813]
- RPS27A+UBE2U complex activates [this gene product] [SIGNOR; PMID 34199813]
- RPS27A+UBE2V1 complex activates [this gene product] [SIGNOR; PMID 34199813]
- RPS27A+UBE2V2 complex activates [this gene product] [SIGNOR; PMID 34199813]
- RPS27A+UBE2W complex activates [this gene product] [SIGNOR; PMID 34199813]
- RPS27A+UBE2Z complex activates [this gene product] [SIGNOR; PMID 34199813]
- UBA52+UBE2A complex activates [this gene product] [SIGNOR; PMID 34199813]
- UBA52+UBE2B complex activates [this gene product] [SIGNOR; PMID 34199813]
- UBA52+UBE2C complex activates [this gene product] [SIGNOR; PMID 34199813]
- UBA52+UBE2D1 complex activates [this gene product] [SIGNOR; PMID 34199813]
- UBA52+UBE2D2 complex activates [this gene product] [SIGNOR; PMID 34199813]
- UBA52+UBE2D3 complex activates [this gene product] [SIGNOR; PMID 34199813]
- UBA52+UBE2D4 complex activates [this gene product] [SIGNOR; PMID 34199813]
- UBA52+UBE2E1 complex activates [this gene product] [SIGNOR; PMID 34199813]
- UBA52+UBE2E2 complex activates [this gene product] [SIGNOR; PMID 34199813]
- UBA52+UBE2E3 complex activates [this gene product] [SIGNOR; PMID 34199813]
- UBA52+UBE2G1 complex activates [this gene product] [SIGNOR; PMID 34199813]
- UBA52+UBE2G2 complex activates [this gene product] [SIGNOR; PMID 34199813]
- UBA52+UBE2H complex activates [this gene product] [SIGNOR; PMID 34199813]
- UBA52+UBE2I complex activates [this gene product] [SIGNOR; PMID 34199813]
- UBA52+UBE2J1 complex activates [this gene product] [SIGNOR; PMID 34199813]
- UBA52+UBE2J2 complex activates [this gene product] [SIGNOR; PMID 34199813]
- UBA52+UBE2K complex activates [this gene product] [SIGNOR; PMID 34199813]
- UBA52+UBE2L3 complex activates [this gene product] [SIGNOR; PMID 34199813]
- UBA52+UBE2L5 complex activates [this gene product] [SIGNOR; PMID 34199813]
- UBA52+UBE2L6 complex activates [this gene product] [SIGNOR; PMID 34199813]
- UBA52+UBE2M complex activates [this gene product] [SIGNOR; PMID 34199813]
- UBA52+UBE2N complex activates [this gene product] [SIGNOR; PMID 34199813]
- UBA52+UBE2NL complex activates [this gene product] [SIGNOR; PMID 34199813]
- UBA52+UBE2Q1 complex activates [this gene product] [SIGNOR; PMID 34199813]
- UBA52+UBE2Q2 complex activates [this gene product] [SIGNOR; PMID 34199813]
- UBA52+UBE2R2 complex activates [this gene product] [SIGNOR; PMID 34199813]
- UBA52+UBE2S complex activates [this gene product] [SIGNOR; PMID 34199813]
- UBA52+UBE2T complex activates [this gene product] [SIGNOR; PMID 34199813]
- UBA52+UBE2U complex activates [this gene product] [SIGNOR; PMID 34199813]
- UBA52+UBE2V1 complex activates [this gene product] [SIGNOR; PMID 34199813]
- UBA52+UBE2V2 complex activates [this gene product] [SIGNOR; PMID 34199813]
- UBA52+UBE2W complex activates [this gene product] [SIGNOR; PMID 34199813]
- UBA52+UBE2Z complex activates [this gene product] [SIGNOR; PMID 34199813]
- UBB+UBE2A complex activates [this gene product] [SIGNOR; PMID 34199813]
- UBB+UBE2B complex activates [this gene product] [SIGNOR; PMID 34199813]
- UBB+UBE2C complex activates [this gene product] [SIGNOR; PMID 34199813]
- UBB+UBE2D1 complex activates [this gene product] [SIGNOR; PMID 34199813]
- UBB+UBE2D2 complex activates [this gene product] [SIGNOR; PMID 34199813]
- UBB+UBE2D3 complex activates [this gene product] [SIGNOR; PMID 34199813]
- UBB+UBE2D4 complex activates [this gene product] [SIGNOR; PMID 34199813]
- UBB+UBE2E1 complex activates [this gene product] [SIGNOR; PMID 34199813]
- UBB+UBE2E2 complex activates [this gene product] [SIGNOR; PMID 34199813]
- UBB+UBE2E3 complex activates [this gene product] [SIGNOR; PMID 34199813]
- UBB+UBE2G1 complex activates [this gene product] [SIGNOR; PMID 34199813]
- UBB+UBE2G2 complex activates [this gene product] [SIGNOR; PMID 34199813]
- UBB+UBE2H complex activates [this gene product] [SIGNOR; PMID 34199813]
- UBB+UBE2I complex activates [this gene product] [SIGNOR; PMID 34199813]
- UBB+UBE2J1 complex activates [this gene product] [SIGNOR; PMID 34199813]
- UBB+UBE2J2 complex activates [this gene product] [SIGNOR; PMID 34199813]
- UBB+UBE2K complex activates [this gene product] [SIGNOR; PMID 34199813]
- UBB+UBE2L3 complex activates [this gene product] [SIGNOR; PMID 34199813]
- UBB+UBE2L5 complex activates [this gene product] [SIGNOR; PMID 34199813]
- UBB+UBE2L6 complex activates [this gene product] [SIGNOR; PMID 34199813]
- UBB+UBE2M complex activates [this gene product] [SIGNOR; PMID 34199813]
- UBB+UBE2N complex activates [this gene product] [SIGNOR; PMID 34199813]
- UBB+UBE2NL complex activates [this gene product] [SIGNOR; PMID 34199813]
- UBB+UBE2Q1 complex activates [this gene product] [SIGNOR; PMID 34199813]
- UBB+UBE2Q2 complex activates [this gene product] [SIGNOR; PMID 34199813]
- UBB+UBE2R2 complex activates [this gene product] [SIGNOR; PMID 34199813]
- UBB+UBE2S complex activates [this gene product] [SIGNOR; PMID 34199813]
- UBB+UBE2T complex activates [this gene product] [SIGNOR; PMID 34199813]
- UBB+UBE2U complex activates [this gene product] [SIGNOR; PMID 34199813]
- UBB+UBE2V1 complex activates [this gene product] [SIGNOR; PMID 34199813]
- UBB+UBE2V2 complex activates [this gene product] [SIGNOR; PMID 34199813]
- UBB+UBE2W complex activates [this gene product] [SIGNOR; PMID 34199813]
- UBB+UBE2Z complex activates [this gene product] [SIGNOR; PMID 34199813]
- UBC+UBE2A complex activates [this gene product] [SIGNOR; PMID 34199813]
- UBC+UBE2B complex activates [this gene product] [SIGNOR; PMID 34199813]
- UBC+UBE2C complex activates [this gene product] [SIGNOR; PMID 34199813]
- UBC+UBE2D1 complex activates [this gene product] [SIGNOR; PMID 34199813]
- UBC+UBE2D2 complex activates [this gene product] [SIGNOR; PMID 34199813]
- UBC+UBE2D3 complex activates [this gene product] [SIGNOR; PMID 34199813]
- UBC+UBE2D4 complex activates [this gene product] [SIGNOR; PMID 34199813]
- UBC+UBE2E1 complex activates [this gene product] [SIGNOR; PMID 34199813]
- UBC+UBE2E2 complex activates [this gene product] [SIGNOR; PMID 34199813]
- UBC+UBE2E3 complex activates [this gene product] [SIGNOR; PMID 34199813]
- UBC+UBE2G1 complex activates [this gene product] [SIGNOR; PMID 34199813]
- UBC+UBE2G2 complex activates [this gene product] [SIGNOR; PMID 34199813]
- UBC+UBE2H complex activates [this gene product] [SIGNOR; PMID 34199813]
- UBC+UBE2I complex activates [this gene product] [SIGNOR; PMID 34199813]
- UBC+UBE2J1 complex activates [this gene product] [SIGNOR; PMID 34199813]
- UBC+UBE2J2 complex activates [this gene product] [SIGNOR; PMID 34199813]
- UBC+UBE2K complex activates [this gene product] [SIGNOR; PMID 34199813]
- UBC+UBE2L3 complex activates [this gene product] [SIGNOR; PMID 34199813]
- UBC+UBE2L5 complex activates [this gene product] [SIGNOR; PMID 34199813]
- UBC+UBE2L6 complex activates [this gene product] [SIGNOR; PMID 34199813]
- UBC+UBE2M complex activates [this gene product] [SIGNOR; PMID 34199813]
- UBC+UBE2N complex activates [this gene product] [SIGNOR; PMID 34199813]
- UBC+UBE2NL complex activates [this gene product] [SIGNOR; PMID 34199813]
- UBC+UBE2Q1 complex activates [this gene product] [SIGNOR; PMID 34199813]
- UBC+UBE2Q2 complex activates [this gene product] [SIGNOR; PMID 34199813]
- UBC+UBE2R2 complex activates [this gene product] [SIGNOR; PMID 34199813]
- UBC+UBE2S complex activates [this gene product] [SIGNOR; PMID 34199813]
- UBC+UBE2T complex activates [this gene product] [SIGNOR; PMID 34199813]
- UBC+UBE2U complex activates [this gene product] [SIGNOR; PMID 34199813]
- UBC+UBE2V1 complex activates [this gene product] [SIGNOR; PMID 34199813]
- UBC+UBE2V2 complex activates [this gene product] [SIGNOR; PMID 34199813]
- UBC+UBE2W complex activates [this gene product] [SIGNOR; PMID 34199813]
- UBC+UBE2Z complex activates [this gene product] [SIGNOR; PMID 34199813]
- Binding partners, no direction known: FKBPL [HINT, Lit-BM-17; PMID 23912458, 33961781]; IKBKG [HINT, InnateDB, IntAct, Lit-BM-17; PMID 19675569, 20098747, 21455180, 21709223, 21811235, 23032186, 23986494, 23732909, 27893701]; [this gene product] [BioGRID, HINT; PMID 16083853, 18303026, 30561431, 36631489, 36685275, 37831767]; RNF31 [DOMINO, HINT, HPRD, InnateDB, IntAct, Lit-BM-17, SPIKE; PMID 17006537, 21455180, 21455181, 22430200, 22791023, 24141947, 28978479, 29997244, 30561431, 33961781, 34755089, 19136968, 29892012, 32814053, 17069764, 20005846, 23032187, 23708998, 24726327, 26525107, 26577923, 26670046]; SHARPIN [HINT, InnateDB, IntAct; PMID 21455180, 21455181, 23032186, 28978479, 30561431, 33961781, 34965468, 21709223]; TRAF1 [HINT, InnateDB; PMID 21903422, 27893701]; TSSK3 [HuRI, IntAct; PMID 25416956, 32296183]; UBA52 [DIP, HINT; PMID 21455181, 22158122]; UBC [DIP, HINT, Lit-BM-17; PMID 21455181, 22158122, 17006537, 19796170, 20005846, 22139374, 23986494, 28190767, 29694895, 34755089, 35274759, 36631489, 37831767, 18303026]; UBE2L3 [HINT, HuRI, IntAct, Lit-BM-17, SPIKE; PMID 17006537, 18303026, 29643511, 35122005, 35274759, 36631489, 36685275, 19549727, 32296183]; UBE2L6 [HuRI, IntAct, SPIKE; PMID 19549727, 25416956, 32296183]; UBE2N [HINT, Lit-BM-17; PMID 25260751, 19549727]

Intercellular roles and location: intracellular
NetPath pathways: Epidermal growth factor receptor (EGFR); Tumor necrosis factor (TNF) alpha

Target: RBCK1
Identifier: Q9BYM8
Protein name: RanBP-type and C3HC4-type zinc finger-containing protein 1